Relations of Homo sapiens OR1S2 in Comparative Toxicogenomics Database, through Pathway Commons
Pathway Commons computed the links between genes from records about chemicals. Many just mean that two genes share a chemical or a treatment in the cited papers.

OR1S2 is affected by CGP 52608 [PMID 28238834]; aflatoxin B1 [PMID 27153756]; benzo[a]pyrene [PMID 22316170].
OR1S2 is in a complex with RORA.